L-valine biosynthesis in Moorella thermoacetica (strain ATCC 39073 / JCM 9320)

Class: Amino-acid biosynthesis

Sub-pathway: L-valine from pyruvate
Step 2 of 4: Ketol-acid reductoisomerase (NADP(+)), gene ilvC (Moth_1350), UniProt Q2RIS6, EC 1.1.1.86
  (2R)-2,3-dihydroxy-3-methylbutanoate + NADP(+) = (2S)-2-acetolactate + NADPH + H(+) [RHEA:22068]
  (2R,3R)-2,3-dihydroxy-3-methylpentanoate + NADP(+) = (S)-2-ethyl-2-hydroxy-3-oxobutanoate + NADPH + H(+) [RHEA:13493]
  Cofactors: Mg(2+)
  Evidence for the pathway: by sequence model
Step 3 of 4: Dihydroxy-acid dehydratase, gene ilvD (Moth_2259), UniProt Q2RG93, EC 4.2.1.9
  (2R)-2,3-dihydroxy-3-methylbutanoate => 3-methyl-2-oxobutanoate + H2O [RHEA:24809]
  (2R,3R)-2,3-dihydroxy-3-methylpentanoate => (S)-3-methyl-2-oxopentanoate + H2O [RHEA:27694]
  Cofactors: [2Fe-2S] cluster, Mg(2+)
  Function: Functions in the biosynthesis of branched-chain amino acids. Catalyzes the dehydration of (2R,3R)-2,3-dihydroxy-3-methylpentanoate (2,3-dihydroxy-3-methylvalerate) into 2-oxo-3-methylpentanoate (2-oxo-3-methylvalerate) and of (2R)-2,3-dihydroxy-3-methylbutanoate (2,3-dihydroxyisovalerate) into 2-oxo-3-methylbutanoate (2-oxoisovalerate), the penultimate precursor to L-isoleucine and L-valine, respectively.
  Evidence for the pathway: by sequence model
